HNF1A: pathway-derived functional interactions
Reactome functional interaction network. Organism: Homo sapiens.

- HNF1A inhibits (-) [inhibition, same complex, shared input] CTNNB1.
- HNF1A is acted on by [activation] HDAC1.
- HNF1A is acted on by [expression control, same reaction] FOXA2, SP1.
- HNF1A is acted on by [expression control] E2F6, FOS, FOXA1, GATA2, HNF4A, HNF4G, MAX, TAL1, USF1, YY1.
- HNF1A is functionally linked, without direction, to [same complex, same reaction] CREBBP, CTBP1, TLE1, TLE5.
- HNF1A is functionally linked, without direction, to [same reaction] CEBPA, CEBPB, CEBPD, CREB1, FOXA3.
- HNF1A is inhibited by (-) [inhibition] NLK.